Pathway figure: Exploration and breakthrough in the mode of intervertebral disc cell death may lead to significant advances in treatments for intervertebral disc degeneration
Paper: Exploration and breakthrough in the mode of intervertebral disc cell death may lead to significant advances in treatments for intervertebral disc degeneration. Heng Chen, et al. J Orthop Surg Res. 2024;19(NA). PMC11619685, F2
Text mining of the figure suggests these Homo sapiens genes: NLRP3, GSDMD, GSDME

Caption: In the traditional pyroptosis pathway, cells activate the formation of inflammatory vesicles such as NLRP3 in response to danger-associated molecular patterns (DAMPs) and pathogen-associated molecular patterns (PAMPs), as well as a decrease in potassium ions. This activates caspase-1, which then binds to GSDMD, resulting in the release of pore-forming activated GSDMD-N, ultimately leading to rupture of the plasma membrane. In contrast, in the non-traditional pathway, lipopolysaccharide (LPS) triggers caspase4/5/11 to initiate cellular focal death. Additionally, cysteinyl aspartic acid protease 8 activates caspase3 in response to death signals, which then binds to GSDME, initiating cell death
